Organism: Homo sapiens
Source: HPMR, functional category of intercellular communication
Parent category: receptor

Members (17):
ADIPOR1, ADIPOR2, GPR107, GPR108, GPR137B, GPR137C, GPR155, GPR75, GPR89A, PAQR3, PAQR5, PAQR6, PAQR7, PAQR9, TM7SF3, TMEM181, WLS

Category: progestin and adiponectin membrane seven tm other